Curated chemical-gene interactions, Comparative Toxicogenomics Database
Organism: Bos taurus

Interactions in context:
- the compound inhibits the reaction [AGT protein modified form inhibits the reaction [[Ionomycin results in increased activity of NOS2 protein] which results in increased chemical synthesis of Nitric Oxide]] (PMID 21289285)
- the compound inhibits the reaction [AGT protein modified form results in increased expression of ARG1 protein] (PMID 21289285)
- the compound inhibits the reaction [Anisomycin results in increased expression of ARG1 protein] (PMID 21289285)

Effects on cell and tissue processes:
- the compound inhibits the reaction [[fumonisin B1 results in increased positive regulation of extracellular matrix constituent secretion] which results in increased DNA transport], in Neutrophils, Extracellular Traps (PMID 32659472)
- the compound inhibits the reaction [fumonisin B1 results in increased positive regulation of extracellular matrix constituent secretion], in Neutrophils, Extracellular Traps (PMID 32659472)
- the compound inhibits the reaction [fumonisin B1 results in increased positive regulation of reactive oxygen species biosynthetic process], in Neutrophils (PMID 32659472)

Compound: 4-(4-fluorophenyl)-2-(4-hydroxyphenyl)-5-(4-pyridyl)imidazole (MeSH C090942)
